Koduru2022 - Lactococcus lactis subsp. cremoris NZ9000 (BioModels MODEL2210190009): genome-scale metabolic model of Lactococcus cremoris subsp. cremoris NZ9000
Publication: PMID 36476869, PMID 36476869
GEM reconstruction of Lactococcus lactis subsp. cremoris NZ9000

The model has 1066 reactions, 923 metabolites and 655 genes. Metabolites by compartment: cytoplasm 784, extracellular 139.

Subsystems (reactions, genes):
- Transport reactions: 144, 105
- Exchange: 127, 0
- Purine and pyrimidine metabolism: 114, 69
- Vitamin compounds metabolism: 102, 84
- Fatty acid biosynthesis: 81, 16
- Alternate carbon metabolism: 46, 47
- Not in pathways: 45, 50
- Phenylalanine, tyrosine and tryptophan biosynthesis: 33, 26
- Starch and sucrose metabolism: 30, 24
- Cysteine and methionine metabolism: 28, 15
- Terpenoid compounds metabolism: 27, 25
- Aminoacyl-tRNA biosynthesis: 24, 28
- Glycolysis / Gluconeogenesis: 24, 28
- Pyruvate metabolism: 18, 23
- Peptidoglycan biosynthesis: 18, 20
- Lysine biosynthesis: 18, 12
- Glycerophospholipid metabolism: 17, 13
- Alanine, aspartate and glutamate metabolism: 15, 21
- Glycerophospholipid Metabolism: 13, 11
- Glycine, serine and threonine metabolism: 13, 16
- Valine, leucine and isoleucine biosynthesis: 12, 6
- Butanoate metabolism: 12, 12
- Valine, leucine and isoleucine degradation: 11, 10
- Arginine and proline metabolism: 11, 9
- Histidine metabolism: 10, 11
- Heterolactic fermentation: 8, 11
- Pentose phosphate pathway: 8, 8
- Citrate cycle: 7, 6
- Propanoate metabolism: 6, 4
- Arginine and Proline Metabolism: 6, 9
- Other amino acid metabolism: 6, 5
- Oxidative phosphorylation: 6, 17
- Lipoteichoic acid biosynthesis: 6, 9
- Polyketide sugar unit biosynthesis: 4, 4
- Benzoate degradation: 3, 3
- Wall teichoic acid biosynthesis: 3, 8
- Biomass synthesis: 3, 0
- Glutathione metabolism: 3, 4
- Alternate Carbon Metabolism: 2, 2
- Folate metabolism: 1, 1
- Starch and sucrose metabolism (Starch): 1, 2

Biomass reaction biomass equation LLA specific: 0.0064 Polysaccharide units Lactis specific + 0.00074 DNA composition lactis specific + 0.00015 Lipoteichoic acid n16 with 0 38 ala and 062 gal + 0.119 peptidoglycan + 0.004201 Protein for biomass lactis specific v3 + 0.00329 RNA biosynthesis lactis + 39.4 ATP + 0.000138 Cardiolipin lactis specific + 0.0002 Coenzyme_A + 9.6e-05 diglucosyl 1 2 diacylglycerol + 39.4 H2O + 1.3e-05 1 lysyl phosphatidyl glycerol lactis specific + 1.3e-05 monoglucosyl 1 2 diacylglycerol + 0.002 Nicotinamide adenine dinucleotide + 6.1e-05 Phospatidylglycerol Lactis specific + 1e-05 5 6 7 8 Tetrahydrofolate + 1e-05 Thiamine_diphosphate + 0.0002 Undecaprenyl_diphosphate => 39.4 ADP + 39.4 H + 39.4 Phosphate